Prdm9: innate immunity interactions
Curated in InnateDB. Organism: Mus musculus.

- Prdm9 interacts with Cdyl (physical association). two hybrid, PMID 27932493; anti bait coimmunoprecipitation, spermatocyte, testis, PMID 27932493
- Prdm9 interacts with Cxxc1 (physical association). two hybrid, PMID 27932493
- Prdm9 interacts with Ehmt2 (physical association). two hybrid, PMID 27932493; anti bait coimmunoprecipitation, spermatocyte, testis, PMID 27932493
- Prdm9 interacts with Ewsr1 (physical association). two hybrid, PMID 27932493; anti bait coimmunoprecipitation, spermatocyte, testis, PMID 27932493
- Prdm9 interacts with Rec8 (physical association). anti bait coimmunoprecipitation, spermatocyte, testis, PMID 27932493
- Prdm9 interacts with Sycp1 (physical association). anti bait coimmunoprecipitation, spermatocyte, testis, PMID 27932493
- Prdm9 interacts with Sycp3 (physical association). anti bait coimmunoprecipitation, spermatocyte, testis, PMID 27932493